Pathway figure: Biosynthesis of Natural and Hyperelongated Chondroitin Sulfate Glycosaminoglycans: New Insights into an Elusive Process
Paper: Biosynthesis of Natural and Hyperelongated Chondroitin Sulfate Glycosaminoglycans: New Insights into an Elusive Process. Peter J Little, et al. Open Biochem J. 2008;2:135-142. PMC2627520, F2
Possible Homo sapiens genes, matched automatically to the figure's text: CHPF, CHSY3, CHSY1, CS

Caption: Schema of the biochemical processes leading to the synthesis of natural chondroitin sulfate glycosaminoglycan (GAG) chains and the hyperelongation of GAG chains elicited by multiple cell signaling pathways resulting from the action of growth factor such as PDGF and TGFβ. ChSy chondroitin synthase; ChPF chondroitin polymerizing factor. The scheme to the left shows the normal biosynthesis of a proteoglycan core protein which is new protein and therefore cycloheximide sensitive but is also subject, based on individual and specific core proteins, to up regulation by growth factors. Various combinations, at least pairs of polymerases (see Table ) add monosaccharides to the preformed tetrasaccharide linkage region on a serine residue on the core protein to produce the “natural” length glycosaminoglycan (GAG) chain. To the right of the scheme it is indicated that growth factors can intervene to result in the production of longer, so called hyperelon-gated GAG chains and although this is cycloheximide sensitive (see text) and acutely requires new protein synthesis the site at which the new protein synthesis occurs, either in the signaling pathway or in the actual transporters and enzymes that synthesis GAGs is unknown. The GAG elongation in response to growth factors is of the order of 20 per cent but this is sufficient to half the affinity of binding of the GAG chain to LDL.
